Pathway figure: Application of Regulatory Cell Death in Cancer: Based on Targeted Therapy and Immunotherapy
Paper: Application of Regulatory Cell Death in Cancer: Based on Targeted Therapy and Immunotherapy. Xiaochen Qi, et al. Front Immunol. 2022;13:837293. PMC8960167, F2
Automatic matches of the figure's words to Homo sapiens gene names (unchecked): ACSL4, LPCAT3, ALOX15, GPX4, NFE2L2, SLC7A11, AIFM1, PARP1

Caption: The three RCDs that do not rely on caspase. Ferroptosis is caused by the accumulation of iron, which is activated by the disruption of the balance between ROS and the antioxidant system. ACSL4, LPCAT3, ALOX15, and other genes mediate fatty acid oxidation, resulting in lipid toxicity in cells. Antioxidant systems such as Xc-, GPX4, and NFE2L2 protect cells from ROS. Ferroptosis is mainly dependent on the formation of PUFA-OOH. In system Xc-, GPX4 participates in the reduction of lipid peroxides (such as PUFA-OOH) and inhibits ferroptosis. In the lipid metabolism pathway, lipid droplets decompose to PUFA and AA/AdA. The latter is processed by ACSL4-LPCAT3-ALOX15 to form PUFA-OOH.NETosis: ROS mediated by NADPH activates histone citrullination, leading to the release of NET (chromatin in the nucleus), which blocks invading substances such as pathogens.Parthanatos: Oxidative stress leads to DNA damage. Activated PARP1 binds to AIFM1, causing the latter to migrate to the nucleus, leading to the dissolution of part of the chromosome.
